Relations of Homo sapiens APEX1 in Comparative Toxicogenomics Database, through Pathway Commons
Pathway Commons computed the links between genes from records about chemicals. Many just mean that two genes share a chemical or a treatment in the cited papers.

APEX1 catalyses a step that follows the step catalysed by ABCB1 [PMID 9815696, 10190555, 10617675, 12526924, 18955043, 34217736 and 2 more]; ABCC1 [PMID 10190555, 12088114, 15041471, 15498506, 35972551]; ABCG2 [PMID 10190555, 35972551]; NPC1 [PMID 10190555, 16174794].
APEX1 catalyses a step that precedes the step catalysed by IL1B [PMID 23370007]; OGG1 [PMID 19193190, 19896490].
APEX1 changes the state of ATP5PF [PMID 15949477, 23370007]; BCL2 [PMID 17136320, 23370007]; BID [PMID 19464277, 23370007, 23660334]; CASP3 [PMID 19464277, 23370007, 23660334, 26884717]; EP300; HPRT1 [PMID 17938202]; IL2 [PMID 22429591, 23370007]; JUN [PMID 23370007]; MAPK1 [PMID 23370007]; MAPK3 [PMID 23370007]; MMP2 [PMID 11929863, 17561096, 23370007]; PARP1 [PMID 23370007, 24100277]; PRNP [PMID 19697239, 23370007]; PTK2 [PMID 16124896, 17888894, 19464277, 22440610, 22710416, 23370007 and 2 more]; TK1 [PMID 17938202]; TP53 [PMID 17136320, 22886373, 23370007]; YBX1.
APEX1 controls consumption of Porfiromycin [PMID 10190555]; benzoquinones [PMID 10190555]; daunorubicin [PMID 10190555]; ethanol [PMID 23370007]; mitomycin C [PMID 10190555].
APEX1 controls expression of ABCB1; ATG5 [PMID 23370007]; BIRC5 [PMID 17013835]; CCND1 [PMID 23370007]; SERPINE1 [PMID 12719791].
APEX1 controls production of 8-hydroxy-2'-deoxyguanosine [PMID 19896490]; reactive oxygen species [PMID 23370007].
APEX1 has its expression controlled by ATF4 [PMID 17938202]; TP53 [PMID 21605570, 36634904].
APEX1 has its state changed by AQP7 [PMID 11972053, 32406909]; AQP9 [PMID 11972053, 19341753, 32406909]; AS3MT [PMID 28537708, 32406909]; CTSL [PMID 23968587, 32406909]; EP300 [PMID 20856196]; GSTO1 [PMID 16930657, 32406909]; OGA; PNP [PMID 12928150, 19248796, 32406909]; PTGS2 [PMID 15735682]; SLC31A1 [PMID 20856196, 25594011]; SLCO1B1 [PMID 16479312, 32406909].
APEX1 is affected by 17beta-estradiol [PMID 36534342]; 7,12-dimethyltetraphene [PMID 25697376]; CGP 52608 [PMID 28238834]; Dithiothreitol [PMID 23370007]; FR900359 [PMID 37730182]; Gold [PMID 36057382]; Lactic Acid [PMID 30851411]; N(alpha)-methyl-L-tryptophan [PMID 31054353]; N-acetyl-L-cysteine [PMID 12231548]; N-ethylmaleimide [PMID 23370007]; Resveratrol [PMID 16373707]; Vitamin E [PMID 19244175]; arecoline [PMID 17682004]; arsenite(3-) [PMID 15996700, 18252256, 32406909, 36534342]; benzene [PMID 16188086]; cadmium atom [PMID 21605570]; chlorpyrifos [PMID 28887667]; cisplatin [PMID 20856196, 21151649, 27594783]; cobalt dichloride [PMID 19320972]; copper(II) sulfate [PMID 19549813]; crocidolite asbestos [PMID 12023366]; diethylstilbestrol [PMID 36621641]; dioxygen [PMID 25030372]; disodium selenite [PMID 18175754, 28757135]; doxorubicin [PMID 29803840].
APEX1 is affected by enzyme inhibitor [PMID 23301498, 29541389]; fenpyroximate [PMID 33512557]; hesperetin; hydrogen peroxide [PMID 17938202, 22539617]; hypochlorous acid [PMID 12231548]; ivermectin [PMID 32959892]; lead diacetate [PMID 23370007]; lead(0) [PMID 28903495]; metformin [PMID 25697376]; methyl methanesulfonate [PMID 23649840]; monocrotophos [PMID 28887667]; potassium bromate [PMID 22539617]; progesterone [PMID 18037150]; ribonucleotide; silicon dioxide [PMID 25351596]; sodium arsenite [PMID 12076508, 12377979, 12760830, 17451858, 17938202, 20643705 and 1 more]; trichostatin A [PMID 20856196]; triclosan [PMID 31714634]; valproic acid [PMID 20546886, 23179753, 25979313, 29154799].
APEX1 is in a complex with ABCB1; CREBBP; EP300; G3BP1; HIF1A [PMID 15735682]; MAPK1; RORA; STAT3 [PMID 15735682]; VEGFA; YBX1.